regulation of skeletal muscle tissue regeneration enabled by asb11 Drer
GO-CAM causal activity model. Organism: Danio rerio.

Activities:
1. activity of asb11 [PMID 22512762]
   is causally upstream of or within regulation of skeletal muscle tissue regeneration [PMID 22512762]

Gene products: asb11